Pathway: (R)-pantothenate biosynthesis
Organism: Burkholderia mallei (strain ATCC 23344)

Class: Cofactor biosynthesis

Sub-pathway: (R)-pantoate from 3-methyl-2-oxobutanoate
Step 1 of 2: 3-methyl-2-oxobutanoate hydroxymethyltransferase, gene panB (BMA2323), UniProt Q62HD8, EC 2.1.2.11
  (6R)-5,10-methylene-5,6,7,8-tetrahydrofolate + 3-methyl-2-oxobutanoate + H2O = 2-dehydropantoate + (6S)-5,6,7,8-tetrahydrofolate [RHEA:11824]
  Cofactors: Mg(2+)
  Location: Cytoplasm
  Function: Catalyzes the reversible reaction in which hydroxymethyl group from 5,10-methylenetetrahydrofolate is transferred onto alpha-ketoisovalerate to form ketopantoate.
  Evidence for the pathway: by sequence model

Sub-pathway: beta-alanine from L-aspartate
Step 1 of 1: Aspartate 1-decarboxylase, gene panD (BMA0700), UniProt Q62LE8, EC 4.1.1.11
  L-aspartate + H(+) = beta-alanine + CO2 [RHEA:19497]
  Cofactors: pyruvate
  Location: Cytoplasm
  Evidence for the pathway: by sequence model

Sub-pathway: (R)-pantothenate from (R)-pantoate and beta-alanine
Step 1 of 1: Pantothenate synthetase, gene panC (BMA0701), UniProt Q62LE7, EC 6.3.2.1
  (R)-pantoate + beta-alanine + ATP = (R)-pantothenate + AMP + diphosphate + H(+) [RHEA:10912]
  Location: Cytoplasm
  Function: Catalyzes the condensation of pantoate with beta-alanine in an ATP-dependent reaction via a pantoyl-adenylate intermediate.
  Evidence for the pathway: by sequence model
